baicalein metabolism (MetaCyc pathway)

6 reactions in ModelSEED biochemistry, ordered through shared intermediates.

1. NADPH + O2 + H+ + Chrysin => H2O + NADP + Baicalein
  chrysin 6-hydroxylase, rxn41649
2. UDPglucuronate + Baicalein <=> UDP + H+ + Baicalin
  UDP-D-glucuronate:5,6,7-trihydroxyflavone 7-O-glucuronosyltransferase, rxn16370; EC 2.4.1.253; dG'0 -17.3 +/- 0.5 kcal/mol (eQuilibrator)
3. H2O + Baicalin <=> Glucuronate + Baicalein
  5,6,7-trihydroxyflavone-7-O-beta-D-glucupyranosiduronate glucuronosylhydrolase, rxn16374; EC 3.2.1.167; dG'0 13.7 +/- 0.5 kcal/mol (eQuilibrator)
4. UDP-glucose + Baicalein <=> UDP + H+ + baicalein 7-O-beta-D-glucoside
  unnamed reaction, rxn43426; dG'0 -17.8 +/- 0.5 kcal/mol (eQuilibrator)
5. H2O + Baicalin <=> beta-D-Glucuronic acid + Baicalein
  5,6,7-trihydroxyflavone-7-O-beta-D-glucupyranosiduronate glucuronosylhydrolase, rxn16375; EC 3.2.1.167; dG'0 13.6 +/- 0.4 kcal/mol (eQuilibrator)
6. H2O + Baicalin <=> Baicalein + GLUCURONATE
  baicalin-beta-D-glucuronidase, rxn22121; EC 3.2.1.167; dG'0 15.7 +/- 0.4 kcal/mol (eQuilibrator)

Classes: Flavone Biosynthesis; Flavonoid Biosynthesis; Phenylpropanoid Derivative Biosynthesis; Secondary Metabolite Biosynthesis